Mapk8ip1: innate immunity interactions
Curated in InnateDB. Organism: Mus musculus.

Klc1 physically associates with Mapk8ip1 (Jip1) (physical association). pull down, PMID 12893827
Mapk8ip1 (Jip1) physically associates with App (physical association). coimmunoprecipitation, epithelial cell, embryonic kidney cell line, PMID 12893827
Mapk8ip1 (Jip1) physically associates with both Klc1 and App (physical association). pull down, epithelial cell, embryonic kidney cell line, PMID 12893827